Organism: Variovorax paradoxus (strain S110)

Sub-pathway: 2,5-dioxopentanoate from D-glucarate
Step 2 of 2: Probable 5-dehydro-4-deoxyglucarate dehydratase, gene Vapar_1729, UniProt C5CU29, EC 4.2.1.41
  5-dehydro-4-deoxy-D-glucarate + H(+) = 2,5-dioxopentanoate + CO2 + H2O [RHEA:24608]
  Evidence for the pathway: by sequence model

Pathway: D-glucarate degradation (carbohydrate acid metabolism) in Variovorax paradoxus (strain S110).
